# T-box(Leu) regulon

Organism: Geobacillus kaustophilus HTA426
Source: RegPrecise 3
Regulator type: RNA regulatory element
Size: 8 genes in 2 operons
Method: comparative genomics reconstruction; positions are relative to the first gene's start codon

Regulated operons:
Operon ilvB-ilvH-ilvC-leuA-leuB-leuC-leuD
  Element: CGAAAAAGCGTTGAC... at -287 (score 93)
  ilvB (GK2661): Acetolactate synthase large subunit (EC 2.2.1.6)
  ilvH (GK2660): Acetolactate synthase small subunit (EC 2.2.1.6)
  ilvC (GK2659): Ketol-acid reductoisomerase (EC 1.1.1.86)
  leuA (GK2658): 2-isopropylmalate synthase (EC 2.3.3.13)
  leuB (GK2657): 3-isopropylmalate dehydrogenase (EC 1.1.1.85)
  leuC (GK2656): 3-isopropylmalate dehydratase large subunit (EC 4.2.1.33)
  leuD (GK2655): 3-isopropylmalate dehydratase small subunit (EC 4.2.1.33)
Operon leuS
  Element: GCGAATAACGGTGAA... at -298 (score 111.7)
  leuS (GK2842): Leucyl-tRNA synthetase (EC 6.1.1.4)

Biological process: Amino acid metabolism
Effector: Leu-tRNA
Regulator family: RF00230
Regulog: T-box(Leu) - Bacillales
